# tRNA (cytidine32/guanosine34-2'-O)-methyltransferase
KEGG ortholog K14864
Symbol: FTSJ1, TRM7
EC: 2.1.1.205

Diseases:
* X-linked intellectual developmental disorder (H00480)

Functional classification:
* KEGG Orthology (KO) > Brite Hierarchies > Protein families: genetic information processing > Transfer RNA biogenesis
* Enzymes > 2. Transferases > 2.1  Transferring one-carbon groups > 2.1.1  Methyltransferases > 2.1.1.205  tRNA (cytidine32/guanosine34-2'-O)-methyltransferase
* Transfer RNA biogenesis > Eukaryotic type > tRNA modification factors > Methyltransferases

Genes in model organisms:
* Homo sapiens (human): FTSJ1
* Mus musculus (house mouse): Ftsj1
* Drosophila melanogaster (fruit fly): Trm7-32
* Caenorhabditis elegans (nematode): R74.7
* Saccharomyces cerevisiae (budding yeast): TRM7
* Arabidopsis thaliana (thale cress): AT5G01230
* Rattus norvegicus (rat): Ftsj1
* Danio rerio (zebrafish): ftsj1
* Schizosaccharomyces pombe (fission yeast): trm7
* Oryza sativa japonica (Japanese rice): P0018H04.6

Cross-references:
* COG: COG0293
* GO: 0008175

References:
* Pintard L et al. Trm7p catalyses the formation of two 2'-O-methylriboses in yeast tRNA anticodon loop. EMBO J 21:1811-20 (2002) doi:10.1093/emboj/21.7.1811
* Freude K et al. Mutations in the FTSJ1 gene coding for a novel S-adenosylmethionine-binding protein cause nonsyndromic X-linked mental retardation. Am J Hum Genet 75:305-9 (2004) doi:10.1086/422507
